flagellar biosynthetic protein FlhB (flhB, PA1449)

Organism: Pseudomonas aeruginosa PAO1
Location: Cytoplasmic Membrane
General function: protein secretion, bacterial-type flagellum assembly, protein transport